Kinetic measurements of one enzymatic reaction
Mesocricetus auratus: 3alpha-hydroxysteroid dehydrogenase (A-specific) (EC 1.1.1.213). Source: Demonstration of 3 alpha(17 beta)-hydroxysteroid dehydrogenase distinct from 3 alpha-hydroxysteroid dehydrogenase in hamster liver (PMID 2317205).
  - forward direction; tissue liver; rate law Michaelis-Menten; pH 7.5, 25 °C; kcat 0.2333 s^-1, concentration(NAD+) 0.002 M, concentration(3alpha-Hydroxy-5beta-pregnane-20-one) 9e-07 to 9.2e-06 M, kcat/Km(3alpha-Hydroxy-5beta-pregnane-20-one) 5e+04 M^-1 s^-1, Km(3alpha-Hydroxy-5beta-pregnane-20-one) 4.6e-06 M
  - reverse direction; tissue liver; rate law Michaelis-Menten; pH 7.5, 25 °C; concentration(NADH) 0.0002 M, concentration(5beta-Pregnane-3,20-dione) 8e-07 to 7.6e-06 M, kcat/Km(5beta-Pregnane-3,20-dione) 4.167e+04 M^-1 s^-1, kcat 0.1583 s^-1, Km(5beta-Pregnane-3,20-dione) 3.8e-06 M
Rattus norvegicus: 3alpha-hydroxysteroid dehydrogenase (A-specific) (EC 1.1.1.213), Akr1c9 (P23457). Source: Steroid-binding site residues dictate optimal substrate positioning in rat 3alpha-hydroxysteroid dehydrogenase (3alpha-HSD or AKR1C9) (PMID 12604226).
  - forward direction; tissue liver; rate law Sequential ordered Bi Bi; recombinant; pH 7, 37 °C; Km(3alpha-Hydroxy-5beta-pregnane-20-one) 2.64e-05 M, concentration(NAD+) 0.0023 M, kcat 1.417 s^-1, kcat/Km(3alpha-Hydroxy-5beta-pregnane-20-one) 5.383e+04 M^-1 s^-1
  - forward direction; tissue liver; kcat/Km(3alpha-Hydroxy-5beta-pregnane-20-one) 1.25e+04 M^-1 s^-1, concentration(NAD+) 0.0023 M, Km(3alpha-Hydroxy-5beta-pregnane-20-one) 4e-05 M
  - forward direction; tissue liver; kcat/Km(3alpha-Hydroxy-5beta-pregnane-20-one) 2.183e+04 M^-1 s^-1, kcat 2.617 s^-1, Km(3alpha-Hydroxy-5beta-pregnane-20-one) 0.00012 M, concentration(NAD+) 0.0023 M
  - forward direction; tissue liver; kcat/Km(3alpha-Hydroxy-5beta-pregnane-20-one) 50 M^-1 s^-1, concentration(NAD+) 0.0023 M, Km(3alpha-Hydroxy-5beta-pregnane-20-one) 4e-05 M
  - forward direction; tissue liver; kcat/Km(3alpha-Hydroxy-5beta-pregnane-20-one) 333.3 M^-1 s^-1, Km(3alpha-Hydroxy-5beta-pregnane-20-one) 0.000132 M, concentration(NAD+) 0.0023 M, kcat 0.04667 s^-1
  - forward direction; tissue liver; Km(3alpha-Hydroxy-5beta-pregnane-20-one) 4e-05 M, kcat/Km(3alpha-Hydroxy-5beta-pregnane-20-one) 333.3 M^-1 s^-1, concentration(NAD+) 0.0023 M
  - forward direction; tissue liver; kcat 0.1 s^-1, kcat/Km(3alpha-Hydroxy-5beta-pregnane-20-one) 833.3 M^-1 s^-1, concentration(NAD+) 0.0023 M, Km(3alpha-Hydroxy-5beta-pregnane-20-one) 0.000121 M
  - forward direction; tissue liver; kcat/Km(3alpha-Hydroxy-5beta-pregnane-20-one) 2167 M^-1 s^-1, Km(3alpha-Hydroxy-5beta-pregnane-20-one) 3e-05 M, concentration(NAD+) 0.0023 M
Rattus norvegicus: 3(or 17)beta-hydroxysteroid dehydrogenase (EC 1.1.1.51), Akr1c12 (Q2MHD9). Source: Molecular cloning of a novel type of rat cytoplasmic 17beta-hydroxysteroid dehydrogenase distinct from the type 5 isozyme (PMID 16788056).
  - forward direction; tissue liver; rate law Michaelis-Menten; recombinant; pH 7.4, 25 °C; kcat 0.01383 s^-1, concentration(NAD+) 0.001 M, Km(3alpha-Hydroxy-5beta-pregnane-20-one) 8.4e-06 M, kcat/Km(3alpha-Hydroxy-5beta-pregnane-20-one) 1667 M^-1 s^-1

Reaction: NAD+ + 3alpha-Hydroxy-5beta-pregnane-20-one <-> NADH + H+ + 5beta-Pregnane-3,20-dione (SABIO-RK)
Pathways: Metabolic pathways; Steroid hormone biosynthesis
KEGG Reaction: R04845
MetaNetX Reaction: MNXR148999